Pathway figure: BRAF V600E and RAS/MAP pathway
Paper: A Systematic Review of the Diagnostic Role of BRAF V600E Testing in Thyroid Nodules with Atypia of Undetermined Significance. Alexander Muacevic, et al. Cureus. 2025 Aug 17;17(8). PMC12441986, F1

Caption: The illustration depicts the Ras-mitogen-activated protein kinase pathway (RAS/MAPK) signaling cascade and the impact of the BRAF V600E mutation on cellular proliferation. Growth factor binding initiates receptor activation, leading to the conversion of RAS-Guanosine diphosphate (GDP) to RAS-Guanosine triphosphate (GTP), which subsequently activates rapidly accelerated fibrosarcoma (RAF), mitogen-activated protein kinase kinase (MEK), and extracellular signal-regulated kinase (ERK). Normally, this cascade is tightly regulated. However, the BRAF V600E mutation results in constitutive activation of the pathway, bypassing upstream regulation. This leads to persistent ERK signaling, promoting the transcription of genes such as Myc and Jun, ultimately driving uncontrolled cell proliferation. The presence of the BRAF V600E mutation is clinically significant in thyroid nodules with atypia of undetermined significance (AUS) as it serves as a strong molecular marker for papillary thyroid carcinoma (PTC).Created with BioRender.com. Saleem, N. (2025) https://BioRender.com/60c5iqv
